ModelSEED model template for mycobacteria. Each reaction is followed by the functional roles that bring it into a model.

ATP + CO2 + NH3 <=> ADP + 2 H+ + Carbamoylphosphate (rxn00114; conditional)
  requires: Carbamate kinase (EC 2.7.2.2)
S-Adenosyl-L-methionine + H+ => CO2 + S-Adenosylmethioninamine (rxn00127; conditional)
  requires: S-adenosylmethionine decarboxylase proenzyme (EC 4.1.1.50), prokaryotic class 1A OR S-adenosylmethionine decarboxylase proenzyme (EC 4.1.1.50), eukaryotic OR S-adenosylmethionine decarboxylase proenzyme (EC 4.1.1.50), prokaryotic class 1B
Putrescine + S-Adenosylmethioninamine => H+ + 5-Methylthioadenosine + Spermidine (rxn01406; conditional)
  requires: Spermidine synthase (EC 2.5.1.16)
H2O + O2 + Spermidine <=> H2O2 + 4-Aminobutanal + 1,3-Propanediamine (rxn01401; conditional)
  requires: spermidine dehydrogenase (EC 1.5.99.6)
NADPH + H+ + L-Aspartate4-semialdehyde + 1,3-Propanediamine <=> H2O + NADP + Carboxynorspermidine (rxn15948; gapfilling)
Carboxynorspermidine => CO2 + Bis(3-aminopropyl)amine (rxn15950; gapfilling)
H2O + NAD + Octopine <=> NADH + Pyruvate + L-Arginine + H+ (rxn00402; conditional)
H2O + L-Arginine => Ornithine + Urea (rxn00394; conditional)
  requires: Arginase (EC 3.5.3.1)
H2O + 2 H+ + Urea => CO2 + 2 NH3 (rxn00101; conditional)
  requires: (Urease alpha subunit (EC 3.5.1.5) AND Urease beta subunit (EC 3.5.1.5) AND Urease gamma subunit (EC 3.5.1.5)) OR (Urease accessory protein UreG AND Urease accessory protein UreD AND Urease accessory protein UreF AND Urease accessory protein UreE)
H2O + NADP + D-Nopaline <=> NADPH + 2-Oxoglutarate + L-Arginine + H+ (rxn00403; conditional)
H2O + L-Arginine => NH3 + Citrulline (rxn00395; conditional)
  requires: Arginine deiminase (EC 3.5.3.6) OR arginine deiminase (EC 3.5.3.6)
Ornithine + Carbamoylphosphate => Phosphate + H+ + Citrulline (rxn01019; conditional)
  requires: Ornithine carbamoyltransferase (EC 2.1.3.3)
H2O + N-Acetylornithine <=> Acetate + Ornithine (rxn00469; conditional)
  requires: Acetylornithine deacetylase (EC 3.5.1.16)
2-Oxoglutarate + Ornithine <=> L-Glutamate + L-Glutamate5-semialdehyde (rxn00467; conditional)
  requires: Ornithine aminotransferase (EC 2.6.1.13)
ATP + L-Glutamate <=> ADP + L-Glutamyl 5-phosphate (rxn00179; conditional)
  requires: Glutamate 5-kinase (EC 2.7.2.11)
NADPH + H+ + L-Glutamyl 5-phosphate => NADP + Phosphate + L-Glutamate5-semialdehyde (rxn02373; conditional)
  requires: Gamma-glutamyl phosphate reductase (EC 1.2.1.41)
ATP + Creatine <=> ADP + H+ + Phosphocreatine (rxn01371; conditional)
Phosphocreatine <=> Phosphate + Creatinine (rxn05129; gapfilling)
H2O + H+ + Creatinine <=> NH3 + N-Methylhydantoin (rxn02090; conditional)
2 H2O + ATP + N-Methylhydantoin <=> ADP + Phosphate + 2 H+ + N-Carbamoylsarcosine (rxn02281; conditional)
H2O + 2 H+ + N-Carbamoylsarcosine <=> CO2 + NH3 + Sarcosine (rxn01140; conditional)
ATP + Glycocyamine <=> ADP + H+ + Phosphoguanidinoacetate (rxn01877; conditional)
2-Oxo-5-aminovalerate <=> H2O + H+ + 1-Pyrroline-2-carboxylate (rxn02326; gapfilling)
NAD + L-Proline <=> NADH + 2 H+ + 1-Pyrroline-2-carboxylate (rxn00928; conditional)
  requires: pyrroline-2-carboxylate reductase (EC 1.5.1.1)
NADP + L-Proline <=> NADPH + 2 H+ + 1-Pyrroline-2-carboxylate (rxn00930; conditional)
  requires: pyrroline-2-carboxylate reductase (EC 1.5.1.1)
NAD + trans-4-Hydroxy-L-proline <=> NADH + 2 H+ + 3-Hydroxy-L-1-pyrroline-5-carboxylate (rxn02356; conditional)
  requires: Pyrroline-5-carboxylate reductase (EC 1.5.1.2), ProG-like
NAD + trans-4-Hydroxy-L-proline <=> NADH + 2 H+ + 4-Oxoproline (rxn02355; conditional)
  requires: 4-oxoproline reductase (EC 1.1.1.104)
NADP + trans-4-Hydroxy-L-proline <=> NADPH + 2 H+ + 4-Oxoproline (rxn02357; conditional)
  requires: 4-oxoproline reductase (EC 1.1.1.104)
NADP + trans-4-Hydroxy-L-proline <=> NADPH + 2 H+ + 3-Hydroxy-L-1-pyrroline-5-carboxylate (rxn02358; conditional)
  requires: Pyrroline-5-carboxylate reductase (EC 1.5.1.2), ProG-like
trans-4-Hydroxy-L-proline <=> cis-4-Hydroxy-D-proline (rxn02360; conditional)
  requires: 4-hydroxyproline epimerase (EC 5.1.1.8)
O2 + cis-4-Hydroxy-D-proline => H2O2 + H+ + 1-Pyrroline-4-hydroxy-2-carboxylate (rxn02946; conditional)
  requires: D-amino-acid oxidase (EC 1.4.3.3)
NH3 + 2,5-Dioxopentanoate => H2O + H+ + 1-Pyrroline-4-hydroxy-2-carboxylate (rxn01635; conditional)
  requires: 1-pyrroline-4-hydroxy-2-carboxylate deaminase (EC 3.5.4.22)
FAD + trans-4-Hydroxy-L-proline <=> H+ + FADH2 + 3-Hydroxy-L-1-pyrroline-5-carboxylate (rxn02359; conditional)
  requires: Proline dehydrogenase (EC 1.5.99.8) (Proline oxidase)
trans-L-3-Hydroxyproline <=> H2O + H+ + 1-Pyrroline-2-carboxylate (rxn03037; conditional)
H2O + H+ + 3-Hydroxy-L-1-pyrroline-5-carboxylate <=> L-4-Hydroxyglutamatesemialdehyde (rxn03070; gapfilling)
NADH + 2 H+ + 4-Hydroxy-L-glutamate <=> H2O + NAD + L-4-Hydroxyglutamatesemialdehyde (rxn03424; conditional)
2 H2O + NAD + 3-Hydroxy-L-1-pyrroline-5-carboxylate <=> NADH + H+ + 4-Hydroxy-L-glutamate (rxn03071; conditional)
2 H2O + NADP + 3-Hydroxy-L-1-pyrroline-5-carboxylate <=> NADPH + H+ + 4-Hydroxy-L-glutamate (rxn03072; conditional)
D-Aspartate + 4-Hydroxy-2-oxoglutarate <=> Oxaloacetate + 4-Hydroxy-L-glutamate (rxn03426; conditional)
  requires: D-amino-acid transaminase (EC 2.6.1.21)
H2O + H+ + 1-Pyrroline-4-hydroxy-2-carboxylate <=> 2-Oxo-4-hydroxy-5-aminovalerate (rxn03073; gapfilling)
1-Pyrroline-4-hydroxy-2-carboxylate <=> H2O + Pyrrole-2-carboxylate (rxn03074; gapfilling)
Carbamoylphosphate + N-Acetylornithine => Phosphate + H+ + N-Acetyl-L-citrulline (rxn05012; conditional)
  requires: N-acetylornithine carbamoyltransferase (EC 2.1.3.9)
H2O + N-Acetyl-L-citrulline <=> Acetate + Citrulline (rxn15972; gapfilling)
H2O + N-Acetylputrescine <=> Acetate + Putrescine (rxn00857; conditional)
H2O + O2 + Putrescine <=> NH3 + H2O2 + 4-Aminobutanal (rxn00852; conditional)
2-Oxoglutarate + Putrescine <=> L-Glutamate + 4-Aminobutanal (rxn00856; conditional)
  requires: Putrescine aminotransferase (EC 2.6.1.82)
Acetyl-CoA + L-Glutamate => CoA + H+ + N-Acetyl-L-glutamate (rxn00192; conditional)
  requires: N-acetylglutamate synthase (EC 2.3.1.1)
ATP + N-Acetyl-L-glutamate <=> ADP + n-acetylglutamyl-phosphate (rxn01917; conditional)
  requires: Acetylglutamate kinase (EC 2.7.2.8) OR acetylglutamate kinase (EC 2.7.2.8)
NADPH + H+ + n-acetylglutamyl-phosphate => NADP + Phosphate + 2-Acetamido-5-oxopentanoate (rxn02465; conditional)
  requires: N-acetyl-gamma-glutamyl-phosphate reductase (EC 1.2.1.38)
2 H2O + NAD + 3-Hydroxy-L-1-pyrroline-5-carboxylate <=> NADH + H+ + L-erythro-4-Hydroxyglutamate (rxn27940; gapfilling)
2-Oxoglutarate + L-erythro-4-Hydroxyglutamate <=> L-Glutamate + D-4-Hydroxy-2-oxoglutarate (rxn15507; gapfilling)
L-Glutamate + N-Acetylornithine <=> Ornithine + N-Acetyl-L-glutamate (rxn01636; conditional)
  requires: Glutamate N-acetyltransferase (EC 2.3.1.35)
Ornithine + H+ => CO2 + Putrescine (rxn00470; conditional)
  requires: Ornithine decarboxylase (EC 4.1.1.17)
Acetyl-CoA + Putrescine <=> CoA + H+ + N-Acetylputrescine (rxn00855; conditional)
H2O + O2 + N-Acetylputrescine <=> NH3 + H2O2 + N4-Acetylaminobutanal (rxn02826; conditional)
H2O + NAD + N4-Acetylaminobutanal <=> NADH + 2 H+ + 4-Acetamidobutanoate (rxn03423; conditional)
2 H2O + NADP + 3-Hydroxy-L-1-pyrroline-5-carboxylate <=> NADPH + H+ + L-erythro-4-Hydroxyglutamate (rxn32266; gapfilling)
H2O + 3 H+ + Allophanate => 2 CO2 + 2 NH3 (rxn00002; conditional)
  requires: Allophanate hydrolase (EC 3.5.1.54) OR (Allophanate hydrolase 2 subunit 1 (EC 3.5.1.54) AND Allophanate hydrolase 2 subunit 2 (EC 3.5.1.54))
H2O + NAD + L-Glutamate5-semialdehyde => NADH + L-Glutamate + 2 H+ (rxn00183; conditional)
  requires: Delta-1-pyrroline-5-carboxylate dehydrogenase (EC 1.5.1.12)
ATP + L-Glutamate + Putrescine <=> ADP + Phosphate + H+ + gamma-L-Glutamylputrescine (rxn05123; conditional)
H2O + O2 + gamma-L-Glutamylputrescine <=> NH3 + H2O2 + gamma-glutamyl-gamma-butyraldehyde (rxn05124; conditional)
H2O + N-Succinyl-L-glutamate <=> L-Glutamate + Succinate (rxn00291; conditional)
  requires: Succinylglutamate desuccinylase (EC 3.5.1.96) OR succinylglutamate desuccinylase (EC 3.5.1.96)
2-Oxoglutarate + N-Acetylornithine <=> L-Glutamate + 2-Acetamido-5-oxopentanoate (rxn01637; conditional)
  requires: Acetylornithine aminotransferase (EC 2.6.1.11) OR Acetylornithine aminotransferase 1 (EC 2.6.1.11)
2-Oxoglutarate + N2-Succinyl-L-ornithine <=> L-Glutamate + N-Succinyl-L-glutamate 5-semialdehyde (rxn02944; conditional)
  requires: Succinylornithine transaminase (EC 2.6.1.81)
H2O + NAD + N-Succinyl-L-glutamate 5-semialdehyde => NADH + 2 H+ + N-Succinyl-L-glutamate (rxn03422; conditional)
  requires: Succinylglutamic semialdehyde dehydrogenase (EC 1.2.1.71)
ATP + L-Arginine <=> ADP + H+ + Phosphoarginine (rxn00396; conditional)
NADPH + O2 + L-Arginine + H+ => H2O + NADP + N-(omega)-Hydroxyarginine (rxn00400; conditional)
  requires: Nitric oxide synthase oxygenase (EC 1.-.-.-)
NADPH + 2 O2 + 2 N-(omega)-Hydroxyarginine <=> 2 H2O + NADP + H+ + 2 Citrulline + 2 NO (rxn14091; conditional)
O2 + L-Arginine <=> H2O + CO2 + 4-Guanidinobutanamide (rxn00401; conditional)
  requires: arginine 2-monooxygenase (EC 1.13.12.1)
H2O + 4-Guanidinobutanamide => NH3 + 4-Guanidinobutanoate (rxn02275; conditional)
  requires: Aliphatic amidase amiE (EC 3.5.1.4)
L-Arginine + H+ => CO2 + Agmatine (rxn00405; conditional)
  requires: Arginine decarboxylase, catabolic (EC 4.1.1.19) OR Biosynthetic arginine decarboxylase (EC 4.1.1.19) OR Arginine decarboxylase (EC 4.1.1.19)
H2O + Agmatine => Urea + Putrescine (rxn00858; conditional)
  requires: Agmatinase (EC 3.5.3.11)
ATP + Urea + H2CO3 => ADP + Phosphate + H+ + Allophanate (rxn00560; conditional)
  requires: urea carboxylase (EC 6.3.4.6)
Ornithine => NH3 + L-Proline (rxn00471; conditional)
  requires: Ornithine cyclodeaminase (EC 4.3.1.12)
O2 + 2-Oxoglutarate + L-Proline => CO2 + Succinate + trans-4-Hydroxy-L-proline (rxn00932; conditional)
  requires: Peptidyl prolyl 4-hydroxylase, alpha subunit (EC 1.14.11.2) OR Similar to eukaryotic Peptidyl prolyl 4-hydroxylase, alpha subunit (EC 1.14.11.2)
L-Arginine + Succinyl-CoA => CoA + H+ + N2-Succinyl-L-arginine (rxn00601; conditional)
  requires: Arginine N-succinyltransferase (EC 2.3.1.109)
2 H2O + 2 H+ + N2-Succinyl-L-arginine => CO2 + 2 NH3 + N2-Succinyl-L-ornithine (rxn02927; conditional)
  requires: Succinylarginine dihydrolase (EC 3.5.3.23)
Carbamoylphosphate + N2-Succinyl-L-ornithine <=> Phosphate + H+ + N-Succinyl-L-citrulline (rxn14372; conditional)
  requires: N-succinylornithine carbamoyltransferase (EC 2.1.3.11)
H2O + 2 H+ + N-Carbamoylputrescine => CO2 + NH3 + Putrescine (rxn00853; conditional)
  requires: N-carbamoylputrescine amidase (3.5.1.53)
Pyruvate + Putrescine <=> L-Alanine + 4-Aminobutanal (rxn14077; conditional)
Pyruvate + L-Arginine <=> L-Alanine + 2-Oxo-5-guanidinopentanoate (rxn11731; conditional)
H+ + 2-Oxo-5-guanidinopentanoate <=> CO2 + 4-Guanidinobutanal (rxn02274; conditional)
H2O + NAD + 4-Guanidinobutanal <=> NADH + 2 H+ + 4-Guanidinobutanoate (rxn02273; conditional)
NAD + L-Proline <=> NADH + 2 H+ + 1-Pyrroline-5-carboxylate (rxn00929; conditional)
  requires: Pyrroline-5-carboxylate reductase (EC 1.5.1.2), ProG-like OR Pyrroline-5-carboxylate reductase (EC 1.5.1.2)
L-Proline <=> D-Proline (rxn00933; conditional)
  requires: Proline racemase (EC 5.1.1.4)
O2 + D-Proline => H2O2 + H+ + 1-Pyrroline-2-carboxylate (rxn02071; conditional)
  requires: D-amino-acid oxidase (EC 1.4.3.3)
NADP + L-Proline <=> NADPH + 2 H+ + 1-Pyrroline-5-carboxylate (rxn00931; conditional)
  requires: Pyrroline-5-carboxylate reductase (EC 1.5.1.2), ProG-like OR Pyrroline-5-carboxylate reductase (EC 1.5.1.2) OR Late competence protein ComER, proline oxidase (EC 1.5.1.2)
H2O + Agmatine => NH3 + N-Carbamoylputrescine (rxn01029; conditional)
  requires: Agmatine deiminase (EC 3.5.3.12)
5-Aminopentanoate + Lipoate <=> D-Proline + Dihydrolipoate (rxn02029; conditional)
  requires: D-proline reductase, 26 kDa subunit (EC 1.21.4.1) OR D-proline reductase, 45 kDa subunit (EC 1.21.4.1) OR D-proline reductase, 23 kDa subunit (EC 1.21.4.1)
D-Proline + Dihydrolipoate => 5-Aminopentanoate + (R)-Lipoic acid (rxn15368; gapfilling)
Spermidine + S-Adenosylmethioninamine => H+ + 5-Methylthioadenosine + Spermine (rxn02061; conditional)
  requires: Spermine synthase (EC 2.5.1.22)
H2O + O2 + Spermine <=> H2O2 + Spermidine + 3-Aminopropanal (rxn13388; conditional)
  requires: spermine oxidase (EC 1.5.3.16)
H2O + O2 + Spermidine => H2O2 + Putrescine + 3-Aminopropanal (rxn15946; gapfilling)
NADPH + H+ + Putrescine + L-Aspartate4-semialdehyde <=> H2O + NADP + Carboxyspermidine (rxn15947; gapfilling)
H+ + Carboxyspermidine => CO2 + Spermidine (rxn15949; gapfilling)
L-Glutamate5-semialdehyde => H2O + H+ + 1-Pyrroline-5-carboxylate (rxn02374; spontaneous)
FAD + L-Proline <=> H+ + FADH2 + 1-Pyrroline-5-carboxylate (rxn09188; conditional)
  requires: Proline dehydrogenase (EC 1.5.99.8) (Proline oxidase)
D-4-Hydroxy-2-oxoglutarate <=> Pyruvate + Glyoxalate (rxn15044; gapfilling)
Agmatine + Feruloyl-CoA => CoA + H+ + Feruloylagmatine (rxn16115; gapfilling)
Putrescine + Feruloyl-CoA => CoA + H+ + Subaphyllin (rxn16117; gapfilling)
D-Proline + A <=> 1-Pyrroline-2-carboxylate + AH2 (rxn16338; gapfilling)

The pathway above is Arginine and proline metabolism.